A drug

Properties
- Formula: C6H13N3O3
- Exact mass: 175.0957
- Mol weight: 175.19

Efficacy
- Hepatoprotectant

Name of this drug: L-Citrulline (DCF)
KEGG drug D07706

Comment
- Same as: C00327

Cross-references
- CAS: 372-75-8
- PubChem: 51092003
- ChEBI: 16349
- PDB-CCD: CIR[PDBj]
- LigandBox: D07706
- J-GLOBAL: J5.711H
